The Lactococcus lactis Phage r1t Holin (r1t Holin) Family (TC 1.E.18)

Transporter Classification Database family. Class 1: Channels/Pores; subclass 1.E: Holins.

The L. lactis phage r1t genome includes two adjacent genes, Orf48 and Orf49, which encode a holin and a lysin, probably an N-acetyl-muramoyl-L-alanine amidase, respectively. Orf48 exhibits 2 putative hydrophobic TMSs separated by a short β-turn region. It also has a hydrophobic N-terminus and a highly charged C-terminus. Thus, Orf48/Orf49 constitute the phage r1t lysis cassette. An essential role of Orf49 in cell lysis by Orf48 has been demonstrated (van Sinderen et al., 1996).

Orf48 is homologous to the gp4 holin of Mycobacterium phage Ms6 (Garcia et al., 2002). Like most double-stranded (ds) DNA phages, mycobacteriophage Ms6 uses the holin-endolysin system to achieve lysis of its host. In addition to endolysin (lysA) and holin (hol) genes, Ms6 encodes three accessory lysis proteins. The lysis function of Gp1, encoded by the gp1 gene that lies immediately upstream of lysA, was revealed (Catalão et al. 2010). Escherichia coli lysis was observed after coexpression of LysA and Gp1 in the absence of the Ms6 holin. Gp1 does not belong to the holin class of proteins, but it shares several characteristics with molecular chaperones. Gp1 interacts with LysA, and this interaction is necessary for LysA delivery to its target. PhoA fusions showed that in Mycobacterium smegmatis, LysA is exported to the extracytoplasmic environment in the presence of Gp1 which is necessary for efficient M. smegmatis lysis, as Ms6 gp1 deletion results in host lysis defects. Catalao et al. proposed that delivery of Ms6 endolysin to the murein layer is assisted by Gp1, a chaperone-like protein, in a holin-independent manner.

The transport reaction catalyzed by phage r1t Orf48 is:

lysin (in) lysin (out)